Organism: Escherichia coli O9:H4 (strain HS)

Sub-pathway: indole and pyruvate from L-tryptophan
Step 1 of 1: Tryptophanase, gene tnaA (EcHS_A3922), UniProt A8A6H0, EC 4.1.99.1
  L-tryptophan + H2O = indole + pyruvate + NH4(+) [RHEA:19553]
  Cofactors: pyridoxal 5'-phosphate
  Evidence for the pathway: by sequence model

Pathway: L-tryptophan degradation via pyruvate pathway (amino-acid degradation) in Escherichia coli O9:H4 (strain HS).
